Reaction: L-threonine (MNXM142) [side 1] + 2 Na(+) (MNXM27) [side 1] + chloride (MNXM735978) [side 1] = L-threonine (MNXM142) [side 2] + 2 Na(+) (MNXM27) [side 2] + chloride (MNXM735978) [side 2]
Mass and charge balanced. Transport between compartments.

The same reaction in each source database:
- BiGG: Chloride [cytosol] + 2 Sodium [cytosol] + L-Threonine [cytosol] = Chloride [extracellular] + 2 Sodium [extracellular] + L-Threonine [extracellular]
- Rhea: L-threonine(out) + chloride(out) + 2 Na(+)(out) = L-threonine(in) + chloride(in) + 2 Na(+)(in)
- VMH: 2 Sodium [extracellular] + L-threonine [extracellular] + Chloride [extracellular] => 2 Sodium [cytosol] + L-threonine [cytosol] + Chloride [cytosol]

Names: Transport of L-Threonine into the intestinal cells by ATB0 transporter

Source identifiers: BiGG THRATB0tc, Rhea 71327, VMH THRATB0tc
MetaNetX MNXR104837
